Pathway figure: Cell death in the cardiovascular system
Paper: Cell death in the cardiovascular system. Murray Clarke, et al. Heart. 2007 Jun;93(6):659-664. PMC1955177, Figure 3
Candidate Homo sapiens genes, from OCR of the figure and alias matching: IGF1, IGF1R, BNIP3, UNK, MTOR

Caption: Pathways of apoptosis and autophagy. Members of the tumour necrosis factor death receptor family (eg, Fas) bind their cognate ligand. The activated receptor recruits specific adapter proteins that activate either upstream “initiator” caspases in the apoptotic pathway or autophagy‐specific genes (Atg) such as Beclin 1, and BNIP3 via the Janus kinase (JNK) pathway. The activated upstream caspases (8 and 10) cleave and activate downstream “effector” caspases that digest cell components. Caspase 8 also cleaves Bid, and the active truncated protein (tBid) interacts with, and inhibits, Bcl‐2, the prototypic member of a family of antiapoptotic proteins that inhibit the release of cytochrome C from the mitochondria. Cytoplasmic cytochrome C stimulates recruitment of the Apaf1 adapter and another upstream caspase (caspase 9) in the apoptosome complex. Activated caspase 9 can cleave and activate effector caspases. Thus, apoptosis in response to death receptor ligation may be amplified via the “intrinsic” mitochondrial pathway. Bcl‐2 also inhibits autophagy by binding and inhibiting Beclin 1. Survival factors such as insulin‐like growth factor 1 activate the phosphoinositol kinase (PI3K)/Akt pathway, and Akt is able to inhibit both autophagy (via the mammalian target of rapamycin (mTOR), a sensor of nutrient status) and apoptosis. PDK, phosphoinositide‐dependent kinase; PIP2, phosphatidylinositol bisphosphate; PIP3, phosphatidylinositol 3, 4, 6‐triphosphate.
